Text mining of the figure suggests these Homo sapiens genes: CD44, PDK1, RAC1, CDC42

Caption: Osteopontin-related Pathways in Microglia. The interaction of OPN with CD44 leads to the engagement of several signaling pathways. (A) The activation of the phosphatidylinositol 3-kinase (PI3K)/AKT-pathway may be triggered by CD44 activation, followed by activation of the mitogen activated protein kinase (MAPK)-signaling pathway leading to the phosphorylation of the inhibitor of NF-κB (IκB) and the subsequent activation of the NF-κB pathway, which causes the expression of proinflammatory genes on a molecular level. Moreover, CD44 and TGF-R are known to interact with each other which may further promote the activation of proinflammatory signaling pathways. (B) The activation of integrin-related pathways leads to the activation of the focal adhesion kinase (FAK) with the subsequent recruitment of downstream molecules that ultimately promote actin remodeling and cell migration. The activation of PI3K, followed by 3-phosphoinositide-dependent protein kinase (PDK) 1 and AKT as well as the extracellular regulated protein kinases (ERK)-related pathway via Raf and Mitogen-activated kinase kinase (MEK) by integrins increases phagocytic activity in microglia.
Paper: The Role of Osteopontin in Microglia Biology: Current Concepts and Future Perspectives. Dennis-Dominik Rosmus, et al. Biomedicines. 2022 Apr;10(4):840. PMC9027630, F2
Pathway figure: Osteopontin in Microglia Biology: Current Concepts and Future Perspectives
